MNXR121197: reaction in the MetaNetX namespace

Reaction: 2'-N,N-dihydroxynocardicin C (MNXM164074) + H(+) (MNXM1) = Nocardicin B (MNXM736792) + H2O (WATER)
Mass and charge balanced.
Compounds:
- 2'-N,N-dihydroxynocardicin C (MNXM164074; chebi:231962), C23H25N4O10, charge -1, SMILES [NH3+][C@H](CCOC1=CC=C([C@H](C(=O)N[C@H]2CN([C@@H](C(=O)[O-])C3=CC=C(O)C=C3)C2=O)N(O)O)C=C1)C(=O)[O-]
- H(+) (MNXM1; mnx:PROTON), H, charge 1, SMILES [H+]
- Nocardicin B (MNXM736792; chebi:81020), C23H24N4O9, charge 0, SMILES N[C@H](CCOC1=CC=C(/C(=N\O)C(=O)N[C@H]2CN([C@@H](C(=O)O)C3=CC=C(O)C=C3)C2=O)C=C1)C(=O)O
- H2O (WATER; mnx:WATER), H2O, charge 0, SMILES [H]O[H]

The same reaction in each source database:
- MetaCyc RXN-17842: 2'-N,N-dihydroxy-nocardicin c => nocardicin A + H2O
